Candidate Homo sapiens genes, from OCR of the figure and alias matching: NFKB1, IRF6, STS, PYCARD, NLRP3, IL1A, IL1B, IL18

Caption: The simulation of signaling pathway by which Exo/LPS pre-Exo modulates the immune response to allografts. Step 1: LPS was recognized by macrophages and induced upregulation of NLRP3, IL-1β and IL-18 expression through the NF-κB signaling pathway. Step 2: After being endocytosed, LPS pre-Exo interacted with the NF-κB for preventing its activation and inhibited the expression of NLRP3 with suppressing the synthesis of NLRP3 inflammasome and subsequent production of IL-1β and IL-18. Step 3: In the subsequent immune response, following administration of LPS pre-Exo which induced alternation in the polarization of macrophages for expanding the ratio of M2 with CD86+ macrophages. Taken together, the functional outcome is to suppress the innate immune response
Paper: Exosomes derived from LPS-preconditioned bone marrow-derived MSC modulate macrophage plasticity to promote allograft survival via the NF-κB/NLRP3 signaling pathway. PeiYao Zhang, et al. J Nanobiotechnology. 2023;21(3):332. PMC10504750, F8
Pathway figure: Simulation of signaling pathway by which Exo/LPS pre-Exo modulates the immune response to allografts
